An illustrative scheme of gene expression and metabolite changes in the KEGG pathways of tryptophan metabolism, ascorbate and aldarate metabolism and glutathione metabolism between mycelia treated with citral at EC75 and control mycelia in M
Investigating the Mechanisms Underlying Citral-Induced Oxidative Stress and Its Contribution to Antifungal Efficacy on Magnaporthe oryzae Through a Multi-Omics Approach. Yonghui Huang, et al. Plants (Basel). 2025 Jul;14(13). PMC12252439, F7

An illustrative scheme of gene expression and metabolite changes in the KEGG pathways of tryptophan metabolism, ascorbate and aldarate metabolism and glutathione metabolism between mycelia treated with citral at EC75 and control mycelia in M. oryzae. CK, control group; CT, citral-treated group; Gat A, glutamyl-tRNA (Gln) amidotransferase subunit A; HADA, 3-hydroxyacyl-CoA dehydrogenase; Adg, aldehyde dehydrogenase; Fao, flavin-cotaining amine oxidase; Glc UR, glucuronic reductase (NADP-dependent alcohol dehydrogenase); Glc A, gluconolactonase lactonase; Gul LDH, L-gulonolactone oxidase; Aso, laccase; Oxp, oxoprolinase; Gst, glutathione S-transferase; Gmt, glutathione hydrolase. The up-regulated and down-regulated genes and metabolites are shown via heatmap. The dotted arrows indicate the biosynthesis of the metabolite is a multipath
